mithramycin SA (cpd24325) in ModelSEED biochemistry

formula C49H69O23, charge -1, mass 1026.0; SMILES CO[C@H](C(=O)[O-])[C@@H]1Cc2cc3cc(O[C@H]4C[C@@H](O[C@H]5C[C@@H](O)[C@H](O)[C@@H](C)O5)[C@H](O)[C@@H](C)O4)c(C)c(O)c3c(O)c2C(=O)[C@H]1O[C@H]1C[C@@H](O[C@H]2C[C@@H](O[C@H]3C[C@](C)(O)[C@H](O)[C@@H](C)O3)[C@@H](O)[C@@H](C)O2)[C@H](O)[C@@H](C)O1; InChIKey ZXQJLBCJKMFMOL-KJKGEEEGSA-M

MetaCyc CPD-14370

Formed in:
- H2O [inside] + ATP [inside] + mithramycin SA [inside] => ADP [inside] + Phosphate [inside] + H+ [inside] + mithramycin SA [outside] (rxn18848, EC 3.6.3.44)